MYCBPAP
Organism: Homo sapiens
Identifier: Q8TBZ2
Protein name: MYCBP-associated protein

Regulation collected from pathway and interaction resources:
1. CBL (E3 ubiquitin-protein ligase CBL) activates MYCBPAP [SIGNOR; PMID 17255943]
2. Binding partners, no direction known: MYCBP [HINT, HPRD, IntAct, Lit-BM-17, SPIKE; PMID 12151104, 12223483, 16189514]; PRKAR2A [HPRD, SPIKE; PMID 12151104, 16189514]

Intercellular roles and location: intracellular